Possible Homo sapiens genes, matched automatically to the figure's text: FZD4, NMUR1, LPAR3, LGR6, MRGPRX3, MRGPRX4, GPR151, OXER1, GPRC6A, MRGPRX1, VN1R17P, GPR166P, GRM1, GRM2, GRM3, GRM4, GRM5, GRM6, GRM7, GRM8, CASR, GABBR1, GABBR2, GPR156, GPR158, GPR179, GPRC5A, GPRC5B, GPRC5C, GPRC5D, PIK3CA, PIK3CB, PIK3CD, PIK3CG, PIK3R3, PIK3R4, PIK3R5, PIK3R6, PIK3R1, PIK3R2, PDK1, PDK2, PDK3, PDK4, MAPKAP1, MTOR, RICTOR, MLST8, AKT1, AKT2, AKT3, FOXO1, FOXO3, FOXO4, FOXO6, GSK3A, GSK3B, TSC2, GC

Caption: AKT regulates cell survival, proliferation, metabolism, and growth by phosphorylating multiple down-stream substrates. This figure shows the three main targets phosphorylated by AKT: FoxO, GSK3 and TSC2. FoxO inhibits survival and proliferation while promoting metabolism. In B cells, FoxO affects B cell development and differentiation via regulating RAG expression, inhibiting class-switch recombination and promoting plasma cell differentiation. GSK3 inhibits survival, proliferation, and metabolism after being phosphorylated by AKT. In B cells, GSK3 affects B cell survival, proliferation and function. After the inactivation of GSK3, FoxO1 relocalize in nucleus, this increase of FoxO1 initiate the transition from LZ to DZ. By inhibiting the mTOR signaling pathway via TSC2, AKT affects cell cycle and differentiation
Paper: The function of serine/threonine-specific protein kinases in B cells. Zhennan Han, et al. Front Immunol. 2024;15(NA). PMC11496051, F1
Pathway figure: AKT regulates cell survival, proliferation, metabolism, and growth by phosphorylating multiple down-stream substrates
